PIERCE2 (Homo sapiens): relations recorded in Comparative Toxicogenomics Database
Pathway Commons computed the links between genes from records about chemicals. Many just mean that two genes share a chemical or a treatment in the cited papers.

PIERCE2 has its expression controlled by NOG [PMID 27188386].
PIERCE2 is affected by S-(1,2-dichlorovinyl)-L-cysteine [PMID 35811015]; all-trans-retinoic acid [PMID 33167477]; cadmium atom [PMID 23369406]; cyclosporin A [PMID 27989131]; dorsomorphin [PMID 27188386]; lipopolysaccharide [PMID 35811015]; mercury dibromide [PMID 26272509, 27188386]; methylmercury chloride [PMID 28001369]; nickel atom [PMID 24768652, 25583101]; perfluorononanoic acid [PMID 32588087]; phenylmercury acetate [PMID 26272509, 27188386]; silicon dioxide [PMID 25895662]; urethane [PMID 28818685]; valproic acid [PMID 24935251, 25979313, 28001369, 29154799].